Urea degradation in Cryptococcus deneoformans (strain B-3501A) (Cryptococcus neoformans var. neoformans serotype D)

Class: Nitrogen metabolism

Sub-pathway: CO(2) and NH(3) from urea (urease route)
Step 1 of 1: Urease, gene CNBL1900, UniProt P0CS23, EC 3.5.1.5
  urea + 2 H2O + H(+) => hydrogencarbonate + 2 NH4(+) [RHEA:20557]
  Cofactors: Ni(2+)
  Regulation: The urease accessory proteins URE4, URE6 and URE7 are required for urease activity, URE7 supplying nickel for the functional urease.
  Function: Plays a nutritional role via nitrogen acquisition in the environment (By similarity). Contributes to the central nervous system invasion by enhancing yeast sequestration within microcapillary beds (such as within the brain) during hematogenous spread, thereby facilitating blood-to-brain invasion by C.neoformans (By similarity). Affects fitness within the mammalian phagosome, promoting non-lytic exocytosis while delaying intracellular replication and thus reducing phagolysosomal membrane damage, events that could facilitate cryptococcal dissemination when transported inside macrophages (By similarity). Urease activity is also associated with the regulation of key intracellular metabolic pathways, including melanin biosynthesis, polyamine biosynthesis, as well as intracellular levels of proline and reactive oxygen species (By similarity).
  Evidence for the pathway: by similarity
